Organism: Saccharomyces cerevisiae S288C

Components:
- SIR2 (NAD-dependent histone deacetylase SIR2, UniProt P06700)
- NET1 (Nucleolar protein NET1, UniProt P47035)
- CDC14 (Tyrosine-protein phosphatase CDC14, UniProt Q00684)

Evidence: physical interaction evidence used in manual assertion (ECO:0000353); intact:EBI-443608

Complex: RENT complex
Complex Portal accession: CPX-1669
Also called: Regulator of nucleolar silencing and telophase exit

Regulates transcriptional silencing at the rDNA locus. Silencing within the yeast rDNA repeats inhibits hyperrecombination, represses transcription from foreign promoters, regulates cell cycle progression and extends replicative life span.Interaction with FOB1 is required for the association of the RENT complex with the rDNA non-transcribed spacer region and for silencing at this location.

Properties: The NET1 and SIR2 subunits of RENT localize primarily to two distinct regions within rDNA: in one of the non-transcribed spacers and around the Pol I promoter, extending into the 35S rRNA coding region.

Gene Ontology: rDNA binding (GO:0000182); RENT complex (GO:0030869); chromatin silencing at rDNA (GO:0000183); nucleolus (GO:0005730)